A KEGG ortholog group

## Pathways
  Plant hormone signal transduction (map04075)

Name of this ortholog: auxin responsive GH3 gene family
KEGG ortholog K14487
Symbol: GH3

## Genes in model organisms
  Arabidopsis thaliana (thale cress): AT1G23160, GH3.17, AT1G48660, AT1G48670, GH3.4, GH3.1, GH3.3, GH3.9, DFL2, WES1, BRU6, PBS3, AT5G13350, AT5G13360, AT5G13370, AT5G13380, AT5G51470, DFL1
  Oryza sativa japonica (Japanese rice): 107275638, 4324650, GH3.2, GH3.1, GH3.6, GH3.4, GH3.7, 4343703, GH3.9, GH3-8, GH3.11, 4350632

## References
  Lee MW et al. Arabidopsis proteins important for modulating defense responses to Pseudomonas syringae that secrete HopW1-1. Plant J 54:452-65 (2008) doi:10.1111/j.1365-313X.2008.03439.x
  Khan S and Stone JM. Arabidopsis thaliana GH3.9 influences primary root growth. Planta 226:21-34 (2007) doi:10.1007/s00425-006-0462-2
  Jain M et al. The auxin-responsive GH3 gene family in rice (Oryza sativa). Funct Integr Genomics 6:36-46 (2006) doi:10.1007/s10142-005-0142-5
